TIM12 (SGD:S000000295)
Organism: Saccharomyces cerevisiae S288C
Type: Gene Ontology causal activity model

Annotated activities:
- TIM12 acts in protein insertion into mitochondrial inner membrane [PMID 9495346]
- TIM12 acts in protein insertion into mitochondrial inner membrane (input TIM22) [PMID 9495346]
- TIM12 acts in protein insertion into mitochondrial inner membrane (input MRS3) [PMID 9495346]
- TIM12 has phospholipid binding [PMID 18387953]
- TIM12 has zinc ion binding [PMID 30358795]
Other statements:
- TIM12 (contributes to transmembrane protein transporter activity) [PMID 9495346]
- TIM12 (located in mitochondrion) [PMID 24769239]
- TIM12 (part of TIM22 mitochondrial import inner membrane insertion complex) [PMID 9495346]